Koduru2022 - Lactobacillus salivarius ATCC 11741 (BioModels MODEL2210190008): Aminoacyl-tRNA biosynthesis
Organism: Ligilactobacillus salivarius DSM 20555 = ATCC 11741
24 reactions and 29 genes.

- L-Alanine + ATP + tRNA(Ala) → L-Alanyl-tRNA(Ala) + AMP + Diphosphate in the cytoplasm. Alanyl-tRNA synthetase (EC 6.1.1.7), encoded by COBRAProtein58 [HMPREF0545_RS05595].
- L-Arginine + ATP + tRNA(Arg) → AMP + L-Arginyl-tRNA(Arg) + Diphosphate in the cytoplasm. Arginyl-tRNA synthetase (EC 6.1.1.19), encoded by COBRAProtein68 [HMPREF0545_RS03805].
- L-Asparagine + ATP + tRNA(Asn) → AMP + L-Asparaginyl-tRNA(Asn) + Diphosphate in the cytoplasm. Asparaginyl-tRNA synthetase (EC 6.1.1.22), encoded by COBRAProtein74 [HMPREF0545_RS03865].
- L-Aspartate + ATP + tRNA(Asp) → AMP + L-Aspartyl-tRNA(Asp) + Diphosphate in the cytoplasm. Aspartyl-tRNA synthetase (EC 6.1.1.12), encoded by COBRAProtein81 [HMPREF0545_RS04355].
- L-Aspartyl-tRNA(Asp) + ATP + L-Glutamine + H2O → ADP + L-Asparaginyl-tRNA(Asn) + L-Glutamate + Phosphate in the cytoplasm. aspartyl-tRNAAsn amidotransferase (EC 6.3.5.4), encoded by COBRAProtein243 [HMPREF0545_RS09130] and COBRAProtein244 [HMPREF0545_RS09135] and COBRAProtein242 [HMPREF0545_RS09125] and COBRAProtein70 [HMPREF0545_RS06055].
- ATP + L-Glutamine + L-Glutamyl-tRNA(Glu) + H2O ⇌ ADP + L-Glutaminyl-tRNA(Gln) + L-Glutamate + H+ + Phosphate in the cytoplasm. glutamyl-tRNA(Gln):L-glutamine amido-ligase (ADP-forming) (EC 6.3.5.7), encoded by COBRAProtein243 [HMPREF0545_RS09130] and COBRAProtein244 [HMPREF0545_RS09135] and COBRAProtein242 [HMPREF0545_RS09125].
- ATP + L-Glutamate + tRNA (Glu) → AMP + L-Glutamyl-tRNA(Glu) + Diphosphate in the cytoplasm. Glutamyl-tRNA synthetase (EC 6.1.1.17), encoded by COBRAProtein251 [HMPREF0545_RS06200].
- ATP + L-Glutamate + tRNA(Gln) → AMP + Glutamine tRNA charged with glutamate + H+ + Diphosphate in the cytoplasm. Glutamyl tRNA(gln) synthetase (EC 6.1.1.17), encoded by COBRAProtein251 [HMPREF0545_RS06200].
- ATP + Glutamine tRNA charged with glutamate + Ammonium → AMP + L-Glutaminyl-tRNA(Gln) + H+ + Diphosphate in the cytoplasm. Glutaminyl-tRNA synthetase (EC 6.1.1.18), encoded by COBRAProtein542 [HMPREF0545_RS03925].
- ATP + L-Cysteine + tRNA(Cys) → AMP + L-Cysteinyl-tRNA(Cys) + Diphosphate in the cytoplasm. Cysteinyl-tRNA synthetase (EC 6.1.1.16), encoded by COBRAProtein122 [HMPREF0545_RS06195].
- ATP + Glycine + tRNA(Gly) → AMP + Glycyl-tRNA(Gly) + Diphosphate in the cytoplasm. Glycyl-tRNA synthetase (EC 6.1.1.14), encoded by COBRAProtein256 [HMPREF0545_RS04650] and COBRAProtein257 [HMPREF0545_RS04655].
- ATP + L-Histidine + tRNA(His) → AMP + L-Histidyl-tRNA(His) + Diphosphate in the cytoplasm. Histidyl-tRNA synthetase (EC 6.1.1.21), encoded by COBRAProtein271 [HMPREF0545_RS04350].
- ATP + L-Isoleucine + tRNA(Ile) → AMP + L-Isoleucyl-tRNA(Ile) + Diphosphate in the cytoplasm. Isoleucyl-tRNA synthetase (EC 6.1.1.5), encoded by COBRAProtein283 [HMPREF0545_RS05245].
- ATP + L-Leucine + tRNA(Leu) → AMP + L-Leucyl-tRNA(Leu) + Diphosphate in the cytoplasm. Leucyl-tRNA synthetase (EC 6.1.1.4), encoded by COBRAProtein293 [HMPREF0545_RS02605].
- ATP + L-Lysine + tRNA(Lys) → AMP + L-Lysine-tRNA (Lys) + Diphosphate in the cytoplasm. Lysyl-tRNA synthetase (EC 6.1.1.6), encoded by COBRAProtein298 [HMPREF0545_RS08705].
- ATP + L-Methionine + tRNA(Met) → AMP + L-Methionyl-tRNA (Met) + Diphosphate in the cytoplasm. Methionyl-tRNA synthetase (EC 6.1.1.10), encoded by COBRAProtein313 [HMPREF0545_RS02250] or COBRAProtein314 [HMPREF0545_RS08220].
- ATP + L-Phenylalanine + tRNA(Phe) → AMP + L-Phenylalanyl-tRNA(Phe) + Diphosphate in the cytoplasm. Phenylalanyl-tRNA synthetase (EC 6.1.1.20), encoded by COBRAProtein375 [HMPREF0545_RS04130] and COBRAProtein376 [HMPREF0545_RS04135] and COBRAProtein374 [HMPREF0545_RS02840].
- ATP + L-Proline + tRNA(Pro) → AMP + Diphosphate + L-Prolyl-tRNA(Pro) in the cytoplasm. Prolyl-tRNA synthetase (EC 6.1.1.15), encoded by COBRAProtein401 [HMPREF0545_RS03240].
- ATP + L-Serine + tRNA(Ser) → AMP + Diphosphate + L-Seryl-tRNA(Ser) in the cytoplasm. Seryl-tRNA synthetase (EC 6.1.1.11), encoded by COBRAProtein445 [HMPREF0545_RS06905] or COBRAProtein444 [HMPREF0545_RS03210].
- ATP + L-Threonine + tRNA(Thr) → AMP + Diphosphate + L-Threonyl-tRNA(Thr) in the cytoplasm. Threonyl-tRNA synthetase (EC 6.1.1.3), encoded by COBRAProtein457 [HMPREF0545_RS02895].
- ATP + tRNA(Trp) + L-Tryptophan → AMP + Diphosphate + L-Tryptophanyl-tRNA(Trp) in the cytoplasm. Tryptophanyl-tRNA synthetase (EC 6.1.1.2), encoded by COBRAProtein466 [HMPREF0545_RS02290].
- ATP + tRNA(Tyr) + L-Tyrosine → AMP + Diphosphate + L-Tyrosyl-tRNA(Tyr) in the cytoplasm. Tyrosyl-tRNA synthetase (EC 6.1.1.1), encoded by COBRAProtein467 [HMPREF0545_RS08630].
- ATP + tRNA(Val) + L-Valine → AMP + Diphosphate + L-Valyl-tRNA(Val) in the cytoplasm. Valyl-tRNA synthetase (EC 6.1.1.9), encoded by COBRAProtein488 [HMPREF0545_RS05395].
- ATP + L-Serine + TRNA(SeCys) → AMP + Diphosphate + L-Seryl-tRNA(Sec) in the cytoplasm. Seryl-tRNA synthetase (selenocystein) (EC 6.1.1.11), encoded by COBRAProtein445 [HMPREF0545_RS06905].

Genes: COBRAProtein58, COBRAProtein68, COBRAProtein74, COBRAProtein81, COBRAProtein122, COBRAProtein243, COBRAProtein244, COBRAProtein242, COBRAProtein251, COBRAProtein256, COBRAProtein257, COBRAProtein271, COBRAProtein283, COBRAProtein293, COBRAProtein298, COBRAProtein313, COBRAProtein314, COBRAProtein375, COBRAProtein376, COBRAProtein374, COBRAProtein401, COBRAProtein445, COBRAProtein444, COBRAProtein457, COBRAProtein466, COBRAProtein467, COBRAProtein488, COBRAProtein542, COBRAProtein70